# ZNF274 (zinc finger protein 274)

Organism: Homo sapiens
Source: HTRIdb
Content: experimentally verified transcription factor binding to human genes, grouped by technique and paper

Chromatin Immunoprecipitation, PMID 19340300 (1):
- CDKN2A (cyclin dependent kinase inhibitor 2A)
